DTHD1 (Homo sapiens): relations recorded in Comparative Toxicogenomics Database

DTHD1 is affected by aflatoxin B1 [PMID 27153756]; benzo[a]pyrene [PMID 27901495]; folic acid [PMID 21867686]; permethrin [PMID 37047231].